IL6/STAT3 Signaling Hijacks Estrogen Receptor α Enhancers to Drive Breast Cancer Metastasis.
Source: Biofactoid, through Pathway Commons. Organism: Homo sapiens.
These relations were computed from reaction records, so a cited paper may support only one of the underlying steps.

Network:
IL6 changes the state of STAT3 [PMID 7510216, 7512451, 7537214, 7678052, 8140422, 8164674 and 23 more].
IL6 controls phosphorylation of STAT3 [PMID 7537214, 7678052, 8140422, 8164674, 8272872, 8626374 and 9 more].
ESR1 interacts with FOXA1 [PMID 23403292, 25303530, 27926873, 28336670]; STAT3 [PMID 11429412, 19876927, 21173433, 23874500].
FOXA1 interacts with STAT3.

Genes (4): ESR1, FOXA1, IL6, STAT3